Relations of Homo sapiens D-ribulose 5-phosphate(2-) in HumanCyc, through Pathway Commons
The pairs below are inferred automatically from reactions and complexes. Any citations are for those, not for the pair itself.

D-ribulose 5-phosphate(2-) is produced from D-ribulose.